C1b-C1c:*-C1c:C2y+O1a-C2y+O1a
KEGG reaction class RC00943 (atom-type changes at the reaction centre, the different atoms and the matched atoms)

Substrate-product pairs:
- 6-(Hydroxymethyl)-7,8-dihydropterin / 7,8-Dihydroneopterin
- 6-(Hydroxymethyl)-7,8-dihydropterin / 7,8-Dihydroneopterin 3'-triphosphate
- 6-(Hydroxymethyl)-7,8-dihydropterin / Dihydroneopterin phosphate

Reactions:
- 7,8-Dihydroneopterin <=> Glycolaldehyde + 6-(Hydroxymethyl)-7,8-dihydropterin (R03504)
- Dihydroneopterin phosphate <=> 6-(Hydroxymethyl)-7,8-dihydropterin + Glycolaldehyde phosphate (R11718)
- 7,8-Dihydroneopterin 3'-triphosphate <=> 6-(Hydroxymethyl)-7,8-dihydropterin + Glycolaldehyde triphosphate (R11719)

Pathways:
- Folate biosynthesis (rn00790)
- Metabolic pathways (rn01100)
- Biosynthesis of cofactors (rn01240)

Orthologs:
- 7,8-dihydroneopterin aldolase/epimerase/oxygenase [EC:4.1.2.25 5.1.99.8 1.13.11.81] (K01633)
- dihydroneopterin aldolase [EC:4.1.2.25] (K09739)
- dihydroneopterin aldolase / 2-amino-4-hydroxy-6-hydroxymethyldihydropteridine diphosphokinase / dihydropteroate synthase [EC:4.1.2.25 2.7.6.3 2.5.1.15] (K13939)
- dihydroneopterin aldolase / 2-amino-4-hydroxy-6-hydroxymethyldihydropteridine diphosphokinase [EC:4.1.2.25 2.7.6.3] (K13940)
- dihydroneopterin triphosphate aldolase (PTPS-III) / 6-pyruvoyltetrahydropterin synthase [EC:4.1.2.60 4.2.3.12] (K22101)
- dihydroneopterin phosphate aldolase [EC:4.1.2.59] (K22102)
